Reactions and enzymes of one metabolic pathway
- tryptophan N-monooxygenase (EC 1.14.14.156) [Arabidopsis thaliana CYP79B2, CYP79B3];  (EC SPONTANEOUS): N,N-dihydroxy-L-tryptophan = (E)-indol-3-ylacetaldoxime + CO2 + H2O
   note: A heme-thiolate protein (P-450). This enzyme catalyses two successive N-hydroxylations of L-tryptophan, the first steps in the biosynthesis of the both auxin and the indole alkaloid phytoalexin camalexin. The product of the two hydroxylations, N,N-dihydroxy-L-tryptophan, is extremely labile and dehydrates spontaneously.The dehydrated product is then subject to a decarboxylation that produces the oxime. It is still not known whether the decarboxylation is spontaneous or catalysed by the enzyme. The product, (E)-indol-3-ylacetaldoxime, undergoes a spontaneous isomerization to the (Z) form.; natural substrates
   ids: MetaCyc RXN-12063; BRENDA BR49596
- no enzyme assigned: L-tryptophan + dioxygen + reduced [NADPH-hemoprotein reductase] = N2-hydroxy-L-tryptophan + oxidized [NADPH-hemoprotein reductase] + H2O + H+
   note: natural substrates, generic, protein
   ids: MetaCyc RXN-12061
-  (EC SPONTANEOUS): N2-hydroxy-L-tryptophan + dioxygen + reduced [NADPH-hemoprotein reductase] = N2,N2-dihydroxy-L-tryptophan + oxidized [NADPH-hemoprotein reductase] + H2O
   note: A heme-thiolate protein (P-450). This enzyme catalyses two successive N-hydroxylations of L-tryptophan, the first steps in the biosynthesis of the both auxin and the indole alkaloid phytoalexin camalexin. The product of the two hydroxylations, N,N-dihydroxy-L-tryptophan, is extremely labile and dehydrates spontaneously.The dehydrated product is then subject to a decarboxylation that produces the oxime. It is still not known whether the decarboxylation is spontaneous or catalysed by the enzyme. The product, (E)-indol-3-ylacetaldoxime, undergoes a spontaneous isomerization to the (Z) form.; natural substrates, generic, protein
   ids: MetaCyc RXN-12062
- no enzyme assigned: (indol-3-yl)acetonitrile + dioxygen + reduced [NADPH-hemoprotein reductase] = 2-hydroxy-2-(1H-indol-3-yl)acetonitrile + H2O + oxidized [NADPH-hemoprotein reductase]
   note: natural substrates, generic, protein
   ids: MetaCyc RXN-19839
- indole-3-carbonyl nitrile 4-hydroxylase (EC 1.14.14.165) [Arabidopsis thaliana CYP82C2]: indole-3-carbonyl nitrile + reduced [NADPH-hemoprotein reductase] + dioxygen = 4-hydroxyindole-3-carbonyl nitrile + oxidized [NADPH-hemoprotein reductase] + H2O
   note: natural substrates, generic, protein
   ids: MetaCyc RXN-20040
-  (EC 1.1.3): 2-hydroxy-2-(1H-indol-3-yl)acetonitrile + dioxygen = indole-3-carbonyl nitrile + hydrogen peroxide
   note: natural substrates
   ids: MetaCyc RXN-20042
- no enzyme assigned: (E)-(indol-3-yl)acetaldehyde oxime = (Z)-indol-3-ylacetaldoxime
   note: natural substrates
   ids: MetaCyc RXN-19840
- no enzyme assigned: (Z)-indol-3-ylacetaldoxime = (indol-3-yl)acetonitrile + H2O
   note: natural substrates
   ids: MetaCyc RXN-19841
Gene names in square brackets are Swiss-Prot proteins with that EC number.

Pathway: 4-hydroxyindole-3-carbonyl nitrile biosynthesis (MetaCyc pathway; reactions matched in BKMS-react)